TXN2: pathway-derived functional interactions
Reactome functional interaction network. Organism: Homo sapiens.

TXN2 acts on and is acted on by [catalysis, same complex, shared input] MPST.
TXN2 is acted on by [catalysis] PRDX3, PRDX5, TXNRD2.